# ftsR regulon

Organism: Corynebacterium glutamicum ATCC 13032
Source: Abasy Atlas

Activated targets (1):
- ftsZ (cg2366), cell division protein FtsZ: strong evidence

Regulator gene: cg1631
